Pathway: 7,8-dihydroneopterin triphosphate biosynthesis
Organism: Pelotomaculum thermopropionicum (strain DSM 13744 / JCM 10971 / SI)

Class: Cofactor biosynthesis

Sub-pathway: 7,8-dihydroneopterin triphosphate from GTP
Step 1 of 1: GTP cyclohydrolase 1, gene folE (PTH_1399), UniProt A5D2D8, EC 3.5.4.16
  GTP + H2O = 7,8-dihydroneopterin 3'-triphosphate + formate + H(+) [RHEA:17473]
  Evidence for the pathway: by sequence model
